Relations of Homo sapiens ARK2N in Comparative Toxicogenomics Database, through Pathway Commons
Gene-to-gene relations here were derived automatically, often by joining two papers through a shared chemical. They need not mean that one gene acts on the other.

ARK2N has its expression controlled by NOG [PMID 27188386].
ARK2N has its state changed by OGA.
ARK2N is affected by (-)-demecolcine [PMID 23649840]; FR900359 [PMID 37730182]; Zinc deficiency [PMID 18593933]; arsenite(3-) [PMID 23974009]; benzo[a]pyrene [PMID 26238291]; caffeine [PMID 35688186]; copper(II) sulfate [PMID 19549813]; coumarin [PMID 35688186]; deoxynivalenol [PMID 31863870, 35307453]; disodium selenite [PMID 18175754]; dorsomorphin [PMID 27188386]; doxorubicin [PMID 29803840]; enzyme inhibitor [PMID 23301498]; ethyl methanesulfonate [PMID 23649840]; formaldehyde [PMID 23649840]; ivermectin [PMID 32959892]; lead(0) [PMID 19921347]; methyl methanesulfonate [PMID 23649840]; methylmercury chloride [PMID 28001369]; naphthoquinone [PMID 23811387]; paracetamol [PMID 21420995, 33387578]; sunitinib [PMID 31533062]; urethane [PMID 28818685]; valproic acid [PMID 23179753, 24935251, 25979313, 26272509, 27188386, 28001369 and 1 more].